# IgG2 - Ig lambda 1 immunoglobulin complex, constant regions
Organism: Homo sapiens
Complex Portal accession: CPX-6938
Also called: IgG antibody complex
Assembly: Heterotetramer

Membrane-bound or secreted glycoprotein produced by B lymphocytes. In the recognition phase of humoral immunity, the membrane-bound immunoglobulins serve as receptors which, upon binding of a specific antigen, trigger the clonal expansion and differentiation of B lymphocytes into immunoglobulin-secreting plasma cells. Secreted immunoglobulins (also known as antibodies) mediate the effector phase of humoral immunity, which results in the elimination of bound antigens. IgG occurs predominantly in secreted form and is responsible for longlasting humoral immunity.

Properties: Immunoglobulins consist of two heavy (H) and two light (L) chain subunits. All subunits both contain extracellular constant and variable domains; the variable domains are omitted from this entry as they are unique to each B cell. The antigen binding site is formed by three regions of sequence variability (the complementarity determining regions, or CDRs) of one heavy chain pairing with the three CDRs of its associated light chain. The variable domains are assembled by a process called V-(D)-J rearrangement and can then be subjected to somatic hypermutations which, after exposure to antigen and selection, allow affinity maturation for a particular antigen. Thus, each immunoglobulin has two antigen binding sites with remarkable affinity for a specific antigen.

Gene Ontology: plasma membrane (GO:0005886); adaptive immune response (GO:0002250); antigen binding (GO:0003823); immunoglobulin receptor binding (GO:0034987); IgG immunoglobulin complex (GO:0071735); B cell receptor signaling pathway (GO:0050853); extracellular space (GO:0005615)

Components:
IGHG2 (Immunoglobulin heavy constant gamma 2, UniProt P01859), 2 copies
IGLC1 (Immunoglobulin lambda constant 1, UniProt P0CG04), 2 copies

Reactome: R-HSA-182629
Evidence: biological system reconstruction evidence based on inference from background scientific knowledge used in manual assertion (ECO:0005547)
References: PMID 20176268